Organism: Homo sapiens
Category: Metabolite Pathway / Metabolic

Compounds and other labels in the diagram:
Amino acids; Protein

Pathway: Simtuzumab Drug Metabolism (SMP0129012)